MNXR108199: L-arginine:1-amino-1-deoxy-scyllo-inositol-4-phosphate amindinotransferase

Reaction: 1-guanidino-1-deoxy-scyllo-inositol 4-phosphate (MNXM2171) + L-ornithine (MNXM741175) = 1-amino-1-deoxy-scyllo-inositol 4-phosphate (MNXM2308) + L-arginine (MNXM739527)
Mass and charge balanced.
Compounds:
- 1-guanidino-1-deoxy-scyllo-inositol 4-phosphate (MNXM2171; chebi:57656), C7H15N3O8P, charge -1, SMILES NC(=[NH2+])N[C@H]1[C@H](O)[C@@H](O)[C@H](OP(=O)([O-])[O-])[C@@H](O)[C@@H]1O
- L-ornithine (MNXM741175; chebi:46911), C5H13N2O2, charge 1, SMILES [NH3+]CCC[C@H]([NH3+])C(=O)[O-]
- 1-amino-1-deoxy-scyllo-inositol 4-phosphate (MNXM2308; chebi:58325), C6H13NO8P, charge -1, SMILES [NH3+][C@@H]1[C@@H](O)[C@H](O)[C@@H](OP(=O)([O-])[O-])[C@H](O)[C@H]1O
- L-arginine (MNXM739527; chebi:32682), C6H15N4O2, charge 1, SMILES NC(=[NH2+])NCCC[C@H]([NH3+])C(=O)[O-]
EC numbers: 2.1.4.2 (scyllo-inosamine-4-phosphate amidinotransferase)

The same reaction in each source database:
- KEGG R03477 (L-arginine:1-amino-1-deoxy-scyllo-inositol-4-phosphate amindinotransferase): L-Arginine + 1-Amino-1-deoxy-scyllo-inositol 4-phosphate <=> L-Ornithine + 1-Guanidino-1-deoxy-scyllo-inositol 4-phosphate
- MetaCyc 2.1.4.2-RXN: L-arginine + 1-amino-1-deoxy-scyllo-inositol 4-phosphate => 1-guanidino-1-deoxy-scyllo-inositol 4-phosphate + L-ornithine
- Rhea 13265: 1-amino-1-deoxy-scyllo-inositol 4-phosphate + L-arginine = 1-guanidino-1-deoxy-scyllo-inositol 4-phosphate + L-ornithine
- ModelSEED rxn02488 (L-Arginine:1-amino-1-deoxy-scyllo-inositol-4-phosphate amindinotransferase; L-Arginine:1-amino-1-deoxy-scyllo-inositol-4-phosphate; L-arginine:1-amino-1-deoxy-scyllo-inositol-4-phosphate amidinotransferase; L-arginine:inosamine phosphate amidinotransferase; L-arginine:inosamine-P-amidinotransferase; R03477; amindinotransferase; inosamine-P amidinotransferase; inosamine-phosphate amidinotransferase; scyllo-inosamine-4-phosphate amidinotransferase): L-Arginine + 1-Amino-1-deoxy-scyllo-inositol 4-phosphate = Ornithine + N-Amidino-scyllo-inosamine 4-phosphate
